Octoxynol
Mus musculus, Comparative Toxicogenomics Database, MeSH D017830

Effects on cell and tissue processes:
- Octoxynol results in increased cell death, in Bone and Bones, Cell Line (PMID 30312686)
- Octoxynol results in decreased cell population proliferation, in BALB 3T3 Cells (PMID 26159257)
- Octoxynol results in increased positive regulation of cell death, in Endothelial Cells, Cell Line (PMID 26154255)
